Organism: Pseudomonas putida (strain ATCC 47054 / DSM 6125 / CFBP 8728 / NCIMB 11950 / KT2440)

Sub-pathway: CDP-diacylglycerol from sn-glycerol 3-phosphate
Step 1 of 3: Glycerol-3-phosphate acyltransferase, gene plsB (PP_1520), UniProt Q88MQ0, EC 2.3.1.15
  sn-glycerol 3-phosphate + an acyl-CoA = a 1-acyl-sn-glycero-3-phosphate + CoA [RHEA:15325]
  Location: Cell inner membrane; Peripheral membrane protein; Cytoplasmic side
  Evidence for the pathway: by sequence model

Pathway: CDP-diacylglycerol biosynthesis (phospholipid metabolism) in Pseudomonas putida (strain ATCC 47054 / DSM 6125 / CFBP 8728 / NCIMB 11950 / KT2440).
